MNXR200932: reaction in the MetaNetX namespace

Reaction: 1'-[1,2-di-(9Z-octadecenoyl)-sn-glycero-3-phospho]-3'-[1-(9Z-octadecenoyl)-sn-glycero-3-phospho]-glycerol (MNXM146031) + 1-nonadecanoyl-2-(9Z-octadecenoyl)-sn-glycero-3-phosphocholine (MNXM69900) = 1-nonadecanoyl-sn-glycero-3-phosphocholine (MNXM69885) + 1',3'-bis[1,2-di-(9Z-octadecenoyl)-sn-glycero-3-phospho]-glycerol (MNXM83990)
Mass and charge balanced.
Compounds:
- 1'-[1,2-di-(9Z-octadecenoyl)-sn-glycero-3-phospho]-3'-[1-(9Z-octadecenoyl)-sn-glycero-3-phospho]-glycerol (MNXM146031; chebi:77259), C63H116O16P2, charge -2, SMILES CCCCCCCC/C=C\CCCCCCCC(=O)OC[C@@H](O)COP(=O)([O-])OCC(O)COP(=O)([O-])OC[C@@H](COC(=O)CCCCCCC/C=C\CCCCCCCC)OC(=O)CCCCCCC/C=C\CCCCCCCC
- 1-nonadecanoyl-2-(9Z-octadecenoyl)-sn-glycero-3-phosphocholine (MNXM69900; chebi:172373), C45H88NO8P, charge 0, SMILES CCCCCCCC/C=C\CCCCCCCC(=O)O[C@H](COC(=O)CCCCCCCCCCCCCCCCCC)COP(=O)([O-])OCC[N+](C)(C)C
- 1-nonadecanoyl-sn-glycero-3-phosphocholine (MNXM69885; chebi:131989), C27H56NO7P, charge 0, SMILES CCCCCCCCCCCCCCCCCCC(=O)OC[C@@H](O)COP(=O)([O-])OCC[N+](C)(C)C
- 1',3'-bis[1,2-di-(9Z-octadecenoyl)-sn-glycero-3-phospho]-glycerol (MNXM83990; chebi:77253), C81H148O17P2, charge -2, SMILES CCCCCCCC/C=C\CCCCCCCC(=O)OC[C@H](COP(=O)([O-])OCC(O)COP(=O)([O-])OC[C@@H](COC(=O)CCCCCCC/C=C\CCCCCCCC)OC(=O)CCCCCCC/C=C\CCCCCCCC)OC(=O)CCCCCCC/C=C\CCCCCCCC

The same reaction in each source database:
- Rhea 67520: 1',3'-bis[1,2-di-(9Z-octadecenoyl)-sn-glycero-3-phospho]-glycerol + 1-nonadecanoyl-sn-glycero-3-phosphocholine = 1-nonadecanoyl-2-(9Z-octadecenoyl)-sn-glycero-3-phosphocholine + 1'-[1,2-di-(9Z-octadecenoyl)-sn-glycero-3-phospho]-3'-[1-(9Z-octadecenoyl)-sn-glycero-3-phospho]-glycerol
